Organism: Homo sapiens

Regulation collected from pathway and interaction resources:
APOE (Apolipoprotein E) acts on [this gene product] [CellTalkDB, EMBRACE, Fantom5, STRING, iTALK; PMID 32196115]
SLURP1 (Secreted Ly-6/uPAR-related protein 1) acts on [this gene product] [CellChatDB, Cellinker; PMID 29192197]
SLURP2 (Secreted Ly-6/uPAR domain-containing protein 2) acts on [this gene product] [CellChatDB, Cellinker; PMID 27485575]
FOXP3 (Forkhead box protein P3) regulates transcription of [this gene product] [HTRIdb; PMID 20554955]
Binding partners, no direction known: CHRNB2 [HINT, HPRD; PMID 12527804, 15944128, 27698419, 29720657, 32221310]; VSNL1 [HPRD, SPIKE; PMID 12202488, 16713569]

Intercellular roles and location: cell surface, extracellular, intracellular, ion channel, plasma membrane, receptor, transmembrane, transporter

Target: CHRNA4
Identifier: P43681
Protein name: Neuronal acetylcholine receptor subunit alpha-4